Organism: Mus musculus
Source: PhosphoSitePlus regulatory sites

Modified sites with a known effect (1):
- S172 phosphorylation: DDDEKFVsVYGTEEY | domain Pkinase | function: enzymatic activity, induced | PMID 10421793

Protein: Ikbke (inhibitor of kappaB kinase epsilon)
Protein type: EC 2.7.11.10; Inhibitor; KINASE; Kinase, protein; Protein kinase, Other; Protein kinase, Ser/Thr (non-receptor)
UniProt: Q9R0T8
